A human gene variant entry

## Variations
- mutations; OmimVar: 126090

## Networks
- Phenylalanine and tyrosine metabolism (nt06016)

## Diseases
- Phenylketonuria (H00167)

Name of this variant: PCBD1 deficiency
KEGG variant 5092v1, Homo sapiens
Type: Loss of function
Gene: PCBD1  pterin-4 alpha-carbinolamine dehydratase 1

## References
- Thony B et al. Hyperphenylalaninemia with high levels of 7-biopterin is associated with mutations in the PCBD gene encoding the bifunctional protein pterin-4a-carbinolamine dehydratase and transcriptional coactivator (DCoH). Am J Hum Genet 62:1302-11 (1998) PMID:9585615
